(aminomethyl)phosphonate degradation in an organism that the file does not name
Subsystem of Published model mus_musculus, a genome-scale metabolic model of an organism that the file does not name. It holds 2 reactions.
The model file names no subsystems; reactions are grouped by the subsystem or pathway that their identifiers have in BiGG, VMH, KEGG or MetaCyc, so a group may be only a fragment of its pathway.

reaction | equation | compartment | EC | gene rule | PMID
Pyrophosphate phosphohydrolase | H2O + Pyrophosphate → | cytosol | - | - | -
Pyrophosphate phosphohydrolase | H2O_mt [cytosol] + Pyrophosphate_mt [mitochondria] → 2 Orthophosphate_mt [mitochondria] | several | - | - | -